Type: protein
Organism: Homo sapiens

Curated causal relations that act on it:
1. all-trans-retinoic acid (small molecule) up-regulates the activity of [this protein] by chemical activation.
  Evidence (PMID 31963453; Homo sapiens): Cytochrome P450 (CYP) subfamily 26 of enzymes degrade the excess of RA to avoid detrimental effects [17]. Among the three subtypes ([this protein], CYP26B1, and CYP26C1), [this protein] is particularly important during embryonic development

Regulated entity: CYP26A1
Identifier: O43174
Protein name: Cytochrome P450 26A1